Pathway figure: Before binding by a Hedgehog family ligand (most often Shh, but also Ihh or Dhh), Ptch1 and presumably Ptch2 maintain Smo sequestered, by a currently unknown mechanism
Paper: The hedgehog pathway and ocular developmental anomalies. Florencia Cavodeassi, et al. Hum Genet. 2019;138(8):917-936. PMC6710239, F1
Possible Homo sapiens genes, matched automatically to the figure's text: SMO, GPR161, GLI2, IFT122, IFT172, SUFU, BOC, CDON, GAS1, LRP2, GLI1, GLI3
Possible Mus musculus genes, matched automatically to the figure's text: Smo, Gpr161, Gli2, Ift122, Ift172, Sufu, Boc, Cdon, Gas1, Lrp2, Gli1, Gli3

Caption: a Before binding by a Hedgehog family ligand (most often Shh, but also Ihh or Dhh), Ptch1 and presumably Ptch2 maintain Smo sequestered, by a currently unknown mechanism. Under these circumstances, both anterograde and retrograde transport in functionally intact primary cilia is necessary to allow PKA-dependent cleavage of the Gli3 transcription factor to its repressor form and its shuttling from the base of the cilium to target DNA, accompanied by Sufu. The same mechanism may govern Gli2 processing. b Hedgehog proteins are post-translationally modified; the secretion and multimeric conformation of Shh is organized by the Disp transmembrane receptor in signaling cells, accompanied by Scube. Binding of Hh to Ptch receptors leads to internalization and degradation, and relocalization of Smo to the primary ciliary membrane, which changes lipid composition. Other receptors include Boc, Cdon and Gas1, which may refine signal integration. Lrp1 is a non-specific but necessary co-receptor. Hh binding leads to ciliary clearance of the G-protein coupled negative regulatory receptor Gpr161, reduction in PKA production, and accompaniment by Sufu of immature Gli2/3 proteins along the ciliary microtubules for their requisite processing to activating forms. Gli1 is transcribed as a Shh target and positively reinforces this cycle, while Ptch1 itself is another target whose increased transcription sharpens thresholds and raises cellular stakes for survival, as continued Hh stimulation becomes necessary for the target cell. The activity of cell cycle-related kinase (Ccrk) is necessary for ciliary integrity and acts between Smo and Gli2 in effecting readout of Shh levels within the optic primordium
